Type: synthetic organic

Targets:
nucleotide binding oligomerization domain containing 1 [NOD1] (inhibitor, inhibition, selective; pIC50 6.2; human; PMID 22003428)
nucleotide binding oligomerization domain containing 2 [NOD2] (inhibitor, inhibition; pIC50 4.7; human; PMID 22003428)

Ligand: ML130